MNXR130190: NADH peroxidase

Reaction: beta-3-Pyridinealdehyde-deamino-NAD (MNXM167273) + 2 H2O (WATER) = beta-3-Pyridinealdehyde-deamino-NADH (MNXM167274) + H2O2 (MNXM732620)
Not balanced or not checked.
EC numbers: 1.11.1.1 (NADH peroxidase)

The same reaction in each source database:
- SABIO-RK 10970: H+ + H2O2 + beta-3-Pyridinealdehyde-deamino-NADH = 2 H2O + beta-3-Pyridinealdehyde-deamino-NAD+
